Maml1 (MGI:MGI:1890504)
Organism: Mus musculus
Type: Gene Ontology causal activity model

Annotated activities:
- Maml1 acts causally upstream of or within Notch signaling pathway [direct assay: PMID 15019995]
- Maml1 acts causally upstream of or within positive regulation of transcription by RNA polymerase II [sequence orthology: PMID 12370315]
- Maml1 acts causally upstream of or within positive regulation of transcription of Notch receptor target (input Hes5) [genetic interaction: PMID 23160044]
- Maml1 has transcription coactivator activity [sequence orthology: PMID 12370315]
Other statements:
- Maml1 (located in nucleus) [sequence orthology: PMID 12370315]